An enzyme

Reaction:
- peptide-L-aspartate + 2-oxoglutarate + O2 = peptide-3-hydroxy-L-aspartate + succinate + CO2

Reactions in KEGG:
- Peptide L-aspartate + 2-Oxoglutarate + Oxygen <=> Peptide 3-hydroxy-L-aspartate + Succinate + CO2 (R04073)

Substrates:
- peptide-L-aspartate; 2-oxoglutarate; O2

Products:
- peptide-3-hydroxy-L-aspartate; succinate; CO2

This enzyme is peptide-aspartate beta-dioxygenase.
EC 1.14.11.16
Class: Oxidoreductases > Acting on paired donors, with incorporation or reduction of molecular oxygen > With 2-oxoglutarate as one donor, and incorporation of one atom of oxygen into each donor
Systematic name: peptide-L-aspartate,2-oxoglutarate:oxygen oxidoreductase (3-hydroxylating)
Also called: aspartate beta-hydroxylase; aspartylpeptide beta-dioxygenase

Comment:
- Requires Fe2+. Some vitamin K-dependent coagulation factors, as well as synthetic peptides based on the structure of the first epidermal growth factor domain of human coagulation factor IX or X, can act as acceptors.

Orthologs:
- aspartate beta-hydroxylase (ASPH, K00476): human ASPH

History:
- EC 1.14.11.16 created 1992

References:
- Gronke RS et al. Partial purification and characterization of bovine liver aspartyl beta-hydroxylase. J Biol Chem 265:8558-65 (1990) PMID:2187868
